Pathway figure: Metabolic pathway of sulfur assimilation in Arabidopsis
Paper: Plastid-cytosol partitioning and integration of metabolic pathways for APS/PAPS biosynthesis in Arabidopsis thaliana. Anne-Sophie Bohrer, et al. Front Plant Sci. 2014;5:751. PMC4302788, F1
Automatic matches of the figure's words to Homo sapiens gene names (unchecked): ATRAID, SH2B2, GLS, REG3A, MFAP1, TCEA1, ENOX2, SLTM

Caption: Metabolic pathway of sulfur assimilation in Arabidopsis. The illustration shows subcellular partitioning of sulfate assimilation and APS/PAPS metabolic pathways in plastids and cytosol in Arabidopsis. Cys, Met, and GSH biosynthetic pathways are simplified in this diagram to describe their connections downstream of the reductive sulfate assimilation pathway. The names of enzymes and transporters are indicated in bold italicized letters. Closed and open circles indicate sulfate transporter and PAPS transporter, respectively. Cytosolic ATP sulfurylase (cyt-ATPS2) forms by alternative translational initiation (). Abbreviations of metabolites: APS, adenosine-5′-phosphosulfate; Cys, cysteine; GLS, glucosinolate; GSH, glutathione; Met, methionine; PAP, 5′-phosphoadenosine 3′-phosphate; PAPS, 3′-phosphoadenosine 5′-phosphosulfate. Abbreviations of enzymes and transporters: APK, APS kinase; APR, APS reductase; ATPS, ATP sulfurylase; FRY1, inositol polyphosphate 1-phosphatase (FIERY1); PAPST1, PAPS transporter; SiR, sulfite reductase; SOT, sulfotransferase; SULTR, sulfate transporter.
